MNXR204352: reaction in the MetaNetX namespace

Reaction: (S)-carnitine (MNXM1105736) + (9Z)-hexadecenoyl-CoA (MNXM1364251) = CoA (MNXM727276) + O-hexadecanoyl-(R)-carnitine (MNXM730425)
Not balanced or not checked.
Compounds:
- (S)-carnitine (MNXM1105736; chebi:11060), C7H15NO3, charge 0, SMILES C[N+](C)(C)C[C@@H](O)CC(=O)[O-]
- (9Z)-hexadecenoyl-CoA (MNXM1364251; chebi:61540), C37H60N7O17P3S, charge -4, SMILES CCCCCC/C=C\CCCCCCCC(=O)SCCNC(=O)CCNC(=O)[C@H](O)C(C)(C)COP(=O)([O-])OP(=O)([O-])OC[C@H]1O[C@@H](N2C=NC3=C2N=CN=C3N)[C@H](O)[C@@H]1OP(=O)([O-])[O-]
- CoA (MNXM727276; chebi:57287), C21H32N7O16P3S, charge -4, SMILES CC(C)(COP(=O)([O-])OP(=O)([O-])OC[C@H]1O[C@@H](N2C=NC3=C2N=CN=C3N)[C@H](O)[C@@H]1OP(=O)([O-])[O-])[C@@H](O)C(=O)NCCC(=O)NCCS
- O-hexadecanoyl-(R)-carnitine (MNXM730425; chebi:17490), C23H45NO4, charge 0, SMILES CCCCCCCCCCCCCCCC(=O)O[C@H](CC(=O)[O-])C[N+](C)(C)C

The same reaction in each source database:
- VMH C161CPT1: L-Carnitine + Hexadecenoyl-CoA (n-C16:1CoA) => Coenzyme A + Hexadecenoyl carnitine
- VMH C161CPT2: Coenzyme A + Hexadecenoyl carnitine => L-Carnitine + Hexadecenoyl-CoA (n-C16:1CoA)
- VMH r0444: L-Carnitine + Hexadecenoyl-CoA (n-C16:1CoA) => Coenzyme A + Hexadecenoyl carnitine
- VMH r0446: L-Carnitine + Hexadecenoyl-CoA (n-C16:1CoA) => Coenzyme A + Hexadecenoyl carnitine
